Organism: Saccharomyces cerevisiae S288C

Components:
ARG2 (Amino-acid acetyltransferase, mitochondrial, UniProt P40360)
ARG5,6 processed chain (Protein ARG5,6, mitochondrial, UniProt Q01217-PRO_0000002073)

EC: 2.7.2.8, 2.3.1.1
Evidence: biological system reconstruction evidence based on inference from background scientific knowledge used in manual assertion (ECO:0005547)

Complex: N-acetylglutamate synthase NAGS/NAGK complex
Complex Portal accession: CPX-1151
Also called: NAGS:NAGK complex; NAGK/NAGS metabolon; N-acetylglutamate synthase/N-acetylglutamate kinase metabolon

Required for the controlling initial step of L-arginine biosynthesis. Forms a metabolon, i.e. a complex formed by the supramolecular association of two sequentially acting enzymes of the pathway that synthesizes N(2)-acetyl-L-ornithine from L-glutamate. Regulated by arginine binding. The ARG5,6 kinase can exist independently of ARG2, ARG2 appears only to exist as a part of the metabolon. ARG5,6 may therefore also act as a chaperone and/or an essential stabilizing agent for ARG2.

Properties: The ARG5,6 gene encodes a polyprotein precursor which is maturated in the mitochondrial matrix to N-acetylglutamate kinase (PRO_0000002073) and N-acetylglutamylphosphate reductase (PRO_0000002074). Only the kinase component appears to be present in the metabolon complex.

Gene Ontology: mitochondrial matrix (GO:0005759); arginine binding (GO:0034618); acetyl-CoA:L-glutamate N-acetyltransferase activity (GO:0004042); acetylglutamate kinase activity (GO:0003991); arginine biosynthetic process (GO:0006526); NAGS/NAGK complex (GO:0106098)